Protein complexes predicted from mass spectrometry experiments, hu.MAP 3.0, confidence level 1 of 6 (1 is the highest)
Organism: Homo sapiens

Complex 05440.1: SERPINA5, EPSTI1
Complex 05441.1: NFKBIE, NFKB1, NFKBIA, NFKB2, RELB, RELA, REL, NFKBIB
Complex 05442.1: TLR2, STAT5A
Complex 05443.1: KIF21B, PMF1
Complex 05444.1: ATP6V0D1, ATP6V1F, ATP6V0A1
Complex 05445.1: FADS2, ERICH5, FADS3
Complex 05446.1: GCH1, DCDC2
Complex 05447.1: GINS1, GINS3, GINS2
Complex 05448.1: CREM, ZNF611, TUFT1
Complex 05449.1: TXNRD1, TXNRD2
Complex 05450.1: JTB, SLC39A13
Complex 05451.1: PLEKHG5, GNG2
Complex 05452.1: KRAS, PPIAL4G, IGFBP5
Complex 05453.1: DDAH1, NDFIP2
Complex 05454.1: WASHC5, WASHC4
Complex 05455.1: PTRHD1, P2RY12
Complex 05456.1: PAN2, CADPS
Complex 05457.1: DNAJB2, DYNLT1, RLIM
Complex 05458.1: SKI, SKIL, SMAD4
Complex 05459.1: GCAT, SLC25A4, CYP24A1, MICB, EARS2, RSAD1
Complex 05460.1: ZNF528, ZNF324B
Complex 05461.1: MUC16, ANLN
Complex 05462.1: RAB29, MAIP1, RAB18
Complex 05463.1: UQCRQ, GLB1L3
Complex 05464.1: PLEKHH2, EVL
Complex 05465.1: MYO1G, GAS1, AIF1
Complex 05466.1: ITGB1, ITGA5, ITGA8
Complex 05467.1: HMMR, KANK1, FAM117B, TLK2, GLCCI1, SECISBP2L, SACK1D
